ModelSEED biochemistry: EC 3.4.15

8 reactions.

rxn43613 | unnamed reaction | H2O + Peptidyl-Dipeptidase-A-Substrates <=> DIPEPTIDES + Peptides-holder | EC 3.4.15.1; MetaCyc 3.4.15.1-RXN
rxn48407 | unnamed reaction | H2O + Peptidyl-Dipeptidase-B-Substrates <=> DIPEPTIDES + Peptides-holder | EC 3.4.15.4; MetaCyc 3.4.15.4-RXN
rxn18054 | peptidyl-dipeptidase Dcp | H2O + OLIGOPEPTIDES <=> DIPEPTIDES + Peptides | EC 3.4.15.5; MetaCyc 3.4.14.2-RXN, 3.4.14.4-RXN, 3.4.15.1-RXN, 3.4.15.4-RXN, 3.4.15.5-RXN; also called dipeptidyl carboxypeptidase; dipeptidyl carboxypeptidase (Dcp); not balanced as written (CPDFORMERROR)
rxn18057 | peptidyl-dipeptidase Dcp | H2O + OLIGOPEPTIDES <=> DIPEPTIDES + Peptides | EC 3.4.15.5; MetaCyc 3.4.14.2-RXN, 3.4.14.4-RXN, 3.4.15.1-RXN, 3.4.15.4-RXN, 3.4.15.5-RXN; also called dipeptidyl carboxypeptidase; dipeptidyl carboxypeptidase (Dcp); not balanced as written (CPDFORMERROR); obsolete duplicate of rxn18054
rxn45974 | unnamed reaction | H2O + Peptidyl-Dipeptidase-Dcp-Substrates <=> DIPEPTIDES + Peptides-holder | EC 3.4.15.5; MetaCyc 3.4.15.5-RXN
rxn16568 | cyanophycinase | H2O + 2 [L-Asp(4-L-Arg)]n+1 <=> [L-Asp(4-L-Arg)]n + L-Asp(4-L-Arg) | EC 3.4.15.6; KEGG R09722; not balanced as written (MI:C:-20/H:-36/N:-10/O:-9)
rxn18058 | cyanophycin granule polypeptidase | CPD-10301 => H2O | EC 3.4.15.6; MetaCyc 3.4.15.6-RXN; also called CGPase; CphB; CphE; beta-Asp-Arg hydrolysing enzyme; not balanced as written (MI:C:10/H:17/N:5/O:4)
rxn42177 | unnamed reaction | H2O + Cyanophycin <=> L-Asp(4-L-Arg) | EC 3.4.15.6; MetaCyc 3.4.15.6-RXN; not balanced as written (MI:C:-30/H:-52/N:-15/O:-12/R:-2|CI:-1)